Model for the role of the sequential modification of ERA by UFM1 and ubiquitin in the transactivation pathway
Modification of ERα by UFM1 Increases Its Stability and Transactivity for Breast Cancer Development. Hee Min Yoo, et al. Mol Cells. 2020 Jun 30;45(6):425-434. PMC9200662, F7

The UFM1-conjugating system (UFM1-S) generates poly-UFM1 chains on both ASC1 and ERα. Poly-UFM1 chains ligated to ERα blocks ubiquitination, whereas poly-UFM1 chains on ASC1 recruit other transcriptional coactivators (CoAs) to form transcriptional complexes with RNA polymerase II (Pol II). Once transcription proceeds, both ERα and ASC1 are deufmylated by UFSP2 and then ubiquitinated by ubiquitin E3 ligases for degradation by proteasome (26S). The resulting empty ERE can accommodate new estradiol-bound ERα for the next round of transcription. The blue circles in the ERα dimer indicate estradiol.

Automatic matches of the figure's words to Homo sapiens gene names (unchecked): UFM1, UFSP2, CCND1
